Pathway figure: Metabolic reactions involved in the breakdown of DMSP into either dimethyl sulfide and acrylate, or methanethiol and acetaldehyde, and the genes encoding the enzymes which perform these reactions
Paper: Whole-Genome Sequence of the Novel Antarctobacter heliothermus Strain SMS3, Found in Association with the Marine Diatom Skeletonema marinoi. Mats Töpel, et al. J Genomics. 2018;6:113-116. PMC6170321, F2
Text mining of the figure suggests these Homo sapiens genes: AN, APRT, MFAP1, BRCA2, FANCD2, PSEN1, ATP8A2

Caption: Metabolic reactions involved in the breakdown of DMSP into either dimethyl sulfide and acrylate, or methanethiol and acetaldehyde, and the genes encoding the enzymes which perform these reactions. Green arrows indicate reactions unique to this pathway according to the MetaCyc database . Bold red text denotes reaction substrates and products and yellow text denotes the enzyme involved in this reaction in strain SMS3. The purple text denotes the locus tag of the gene encoding the enzyme, and blue text denotes the EC number of the enzyme(s) required to perform each reaction. Figure adapted from output generated by Pathway Tools version 21.0 .
